GLIS2 (GLIS family zinc finger 2)
Signalling relations curated in SPIKE. Organism: Homo sapiens.

Interacts with: RBFOX2 (Y2H) [PMID 17289029]; WNK1 (Y2H) [PMID 17289029]; XAB2 (Y2H) [PMID 17289029]; CTNNB1 [PMID 17289029]; U2AF2 (Y2H) [PMID 17289029]; GPSM2 (Y2H) [PMID 17289029]; CPSF1 (Y2H) [PMID 17289029]; SPECC1L (Y2H) [PMID 17289029]